Pathway figure: CONSORT flow diagram describing enrollment, allocation, follow-up, and completion of the intervention for The Caregiver Pathway study
Paper: Effects of The Caregiver Pathway intervention on symptoms of post-intensive care syndrome among family caregivers to critically ill patients: long-term results from a randomized controlled trial. Solbjørg Watland, et al. Intensive Care Med. 2025 Oct 6;51(11). PMC12640315, F2

Caption: CONSORT flow diagram describing enrollment, allocation, follow-up, and completion of the intervention for The Caregiver Pathway study. *Findings reported elsewhere [15]
